# CD8alpha-beta complex
Organism: Homo sapiens
Complex Portal accession: CPX-6741
Also called: CD8alphabeta complex; CD8A-CB8B heterodimer; CD8ab complex
Assembly: Heterodimer

Integral membrane glycoprotein coreceptor complex that plays an essential role in the immune response and serves multiple functions in responses against both external and internal attacks. In T-cells, functions primarily as a T-cell receptor (TCR, CPX-6581, CPX-6482, CPX-6582, CPX-6603) coreceptor for the peptide-bound MHC (pMHC) class I complex. Interacts with the pMHC class I complex via its extracellular immunoglobulin domains, and potentially enhances TCR-pMHC binding of low-affinity TCRs. In turn, recruits the intracellular Src kinase LCK (P06239) to the vicinity of the TCR complex. LCK then initiates different intracellular signaling pathways by phosphorylating various substrates ultimately leading to lymphokine production, motility, adhesion and activation of cytotoxic T-lymphocytes (CTLs). This mechanism enables CTLs to recognize and eliminate infected cells and tumour cells. Additionally, plays a critical role in thymic selection of CD8+ T-cells. A palmitoylation site in the cytoplasmic tail of CD8B subunit contributes to partitioning of CD8 into the plasma membrane lipid rafts where signaling proteins are enriched. CD8ab complex is a stronger co-receptor than the related CD8aa (CPX-6743) complex. Both may occur on the same cells.

Gene Ontology: adaptive immune response (GO:0002250); T cell receptor signaling pathway (GO:0050852); activating MHC class I receptor activity (GO:0032397); receptor complex (GO:0043235); T cell activation (GO:0042110); coreceptor activity (GO:0015026); MHC class I protein complex binding (GO:0023024); plasma membrane (GO:0005886)

Components:
CD8A (T-cell surface glycoprotein CD8 alpha chain, UniProt P01732), 1 copy
CD8B (T-cell surface glycoprotein CD8 beta chain, UniProt P10966), 1 copy

Disease: Susceptibility to respiratory infections associated with CD8alpha chain mutation [MONDO:0012161]: a rare primary immunodeficiency due to a defect in adaptive immunity characterized by the absence of CD8+ T cells with normal immunoglobulin and specific antibody titres in blood and susceptibility to recurrent respiratory bacterial and viral infections. Symptom severity range from fatal respiratory insufficiency to mild or asymptomatic phenotypes.
Reactome: R-HSA-198899
Evidence: biological system reconstruction evidence based on orthology evidence used in manual assertion (ECO:0005544)
References: PMID 22081144, PMID 17145893